(3S,6E)-nerolidol synthase
KEGG ortholog K14175
Symbol: NES1
EC: 4.2.3.48

Reactions catalysed:
* trans,trans-Farnesyl diphosphate + H2O <=> Nerolidol + Diphosphate (R08374)

Pathways:
* Sesquiterpenoid and triterpenoid biosynthesis (map00909)
* Metabolic pathways (map01100)

Functional classification:
* Enzymes > 4. Lyases > 4.2  Carbon-oxygen lyases > 4.2.3  Acting on phosphates > 4.2.3.48  (3S,6E)-nerolidol synthase

References:
* Aharoni A et al. Gain and loss of fruit flavor compounds produced by wild and cultivated strawberry species. Plant Cell 16:3110-31 (2004) PMID:15522848
